Doxepin (INN)
KEGG drug D07875
Also called: Sinequan (TN)

Properties
- Formula: C19H21NO
- Exact mass: 279.1623
- Mol weight: 279.38

Efficacy
- Antidepressant, H1 receptor antagonist, Serotonin-noradrenaline reuptake inhibitor (SNRI)

Targets
- HRH1
- SLC6A4 (HTT)
- SLC6A2 (NAT1)

Pathways of the targets
- Neuroactive ligand-receptor interaction (hsa04080)
- Synaptic vesicle cycle (hsa04721)
- Serotonergic synapse (hsa04726)
- Inflammatory mediator regulation of TRP channels (hsa04750)

Metabolism
- Enzyme: CYP2C19, CYP2D6; CYP1A2, CYP2C9

Class
- Neuropsychiatric agent
- DG01730  Non-selective monoamine reuptake inhibitor
- DG01728  Tricyclic antidepressant
- Metabolizing enzyme substrate
- DG01892  CYP1A2 substrate
- DG01642  CYP2C9 substrate
- DG01639  CYP2C19 substrate
- DG01644  CYP2D6 substrate

Classification
- Anatomical Therapeutic Chemical (ATC) classification > D DERMATOLOGICALS > D04 ANTIPRURITICS, INCL. ANTIHISTAMINES, ANESTHETICS, ETC. > D04A ANTIPRURITICS, INCL. ANTIHISTAMINES, ANESTHETICS, ETC. > D04AX Other antipruritics > D04AX01 Doxepin
- Anatomical Therapeutic Chemical (ATC) classification > N NERVOUS SYSTEM > N06 PSYCHOANALEPTICS > N06A ANTIDEPRESSANTS > N06AA Non-selective monoamine reuptake inhibitors > N06AA12 Doxepin
- Drug groups > Neuropsychiatric agent > DG01730  Non-selective monoamine reuptake inhibitor > DG00937  Doxepin
- Drug groups > Neuropsychiatric agent > DG01728  Tricyclic antidepressant > DG00937  Doxepin
- Drug groups > Metabolizing enzyme substrate > DG01892  CYP1A2 substrate > DG00937  Doxepin
- Drug groups > Metabolizing enzyme substrate > DG01642  CYP2C9 substrate > DG00937  Doxepin
- Drug groups > Metabolizing enzyme substrate > DG01639  CYP2C19 substrate > DG00937  Doxepin
- Drug groups > Metabolizing enzyme substrate > DG01644  CYP2D6 substrate > DG00937  Doxepin
- Target-based classification of drugs > G Protein-coupled receptors > Rhodopsin family > Histamine > HRH1
- Target-based classification of drugs > Transporters > Solute carrier family > SLC6 > SLC6A2 (NAT1)
- Target-based classification of drugs > Transporters > Solute carrier family > SLC6 > SLC6A4 (HTT)
- Drug metabolizing enzymes and transporters [br08309.html] > Drug metabolizing enzymes

Comment
- Same as: C06971
- ATC code: D04AX01 N06AA12
- Chemical structure group: DG00937
- Product (DG00937): D00814<US>

Cross-references
- CAS: 1668-19-5
- PubChem: 96024571
- ChEBI: 4710
- PDB-CCD: 5EH[PDBj]
- LigandBox: D07875
- J-GLOBAL: J9.508G
